Delta7-Steroids (cpd37230) in ModelSEED biochemistry

formula C19H29OR, charge 0; SMILES *C1CCC2C3=CCC4CC(O)CCC4(C)C3CCC12C

Synonyms: a Delta(7)-sterol; a delta7-sterol

MetaCyc Delta7-Steroids; ChEBI 138130

Consumed in:
- O2 + 2 H+ + 2 FERROCYTOCHROME-B5 + Delta7-Steroids <=> 2 H2O + 2 FERRICYTOCHROME-B5 (rxn48381)
- O2 + 2 H+ + Delta7-Steroids + 2 Fe(II)-[cytochrome b5] <=> 2 H2O + Delta5-Delta7-Steroids + 2 Fe(III)-[cytochrome b5] (rxn53682)